Pathway figure: In chronic energy excessive conditions, the causes of insulin resistance
Paper: The PI3K/AKT pathway in obesity and type 2 diabetes. Xingjun Huang, et al. Int J Biol Sci. 2018;14(11):1483-1496. PMC6158718, F5
Text mining of the figure suggests these Homo sapiens genes: PIK3CD, AKT3, AKT1, PIK3R3, PIK3R6, DNASE2, PIK3R5, AKT2, PIK3CG, PIK3CB, PIK3CA, PIK3R4

Caption: In chronic energy excessive conditions, the causes of insulin resistance. In chronic energy excessive conditions, lipid accumulation is saturated and results in an increase in lipolysis in adipose tissue, causing excess FFAs. Lipid ectopic accumulation in skeletal muscle causes reduce of glucose transport and glycogen synthesis; excess circulating FFAs also destroy β cell function and insulin secretion; and in liver, insulin action is normal, but inhibition of extra-hepatic insulin signalling and lipid ectopic accumulation causes increase of HGP and excess insulin causes increasing DNL; and in brain, excess FFAs causes glucose and lipid metabolism disorder. All those ultimately impair PI3K/AKT signal, causing insulin resistance, and insulin resistance further exacerbates PI3K/AKT signalling, forming a vicious circle. Black arrow indicates activation or augment. Red arrow indicates reduction.
